Protein neddylation: steps and enzymes across species

Class: Protein modification. Curated in 21 organisms.

Members:
- NEDD8-activating enzyme E1 regulatory subunit, 11 proteins
- NEDD8-activating enzyme E1 catalytic subunit (EC 6.2.1.64), 10 proteins: ATP + [NEDD8 protein] + [E1 NEDD8-activating enzyme]-L-cysteine = AMP + diphosphate + [E1 NEDD8-activating enzyme]-S-[NEDD8 protein]-yl-L-cysteine.
- NEDD8-conjugating enzyme UBE2F (EC 2.3.2.34), 8 proteins: [E1 NEDD8-activating enzyme]-S-[NEDD8 protein]-yl-L-cysteine + [E2 NEDD8-conjugating enzyme]-L-cysteine = [E1 NEDD8-activating enzyme]-L-cysteine + [E2 NEDD8-conjugating enzyme]-S-[NEDD8-protein]-yl-L-cysteine.
- NEDD8-conjugating enzyme Ubc12 (EC 2.3.2.34), 6 proteins: [E1 NEDD8-activating enzyme]-S-[NEDD8 protein]-yl-L-cysteine + [E2 NEDD8-conjugating enzyme]-L-cysteine = [E1 NEDD8-activating enzyme]-L-cysteine + [E2 NEDD8-conjugating enzyme]-S-[NEDD8-protein]-yl-L-cysteine.
- NEDD8-conjugating enzyme UBC12 (EC 2.3.2.34), 5 proteins: [E1 NEDD8-activating enzyme]-S-[NEDD8 protein]-yl-L-cysteine + [E2 NEDD8-conjugating enzyme]-L-cysteine = [E1 NEDD8-activating enzyme]-L-cysteine + [E2 NEDD8-conjugating enzyme]-S-[NEDD8-protein]-yl-L-cysteine.
- E3 ubiquitin-protein ligase RBX1 (EC 2.3.2.27, 2.3.2.32), 3 proteins: S-ubiquitinyl-[E2 ubiquitin-conjugating enzyme]-L-cysteine + [acceptor protein]-L-lysine = [E2 ubiquitin-conjugating enzyme]-L-cysteine + N(6)-ubiquitinyl-[acceptor protein]-L-lysine.; S-[NEDD8-protein]-yl-[E2 NEDD8-conjugating enzyme]-L-cysteine + [cullin]-L-lysine = [E2 NEDD8-conjugating enzyme]-L-cysteine + N(6)-[NEDD8-protein]-yl-[cullin]-L-lysine.
- RING-box protein 2 (EC 2.3.2.27, 2.3.2.32), 2 proteins: S-ubiquitinyl-[E2 ubiquitin-conjugating enzyme]-L-cysteine + [acceptor protein]-L-lysine = [E2 ubiquitin-conjugating enzyme]-L-cysteine + N(6)-ubiquitinyl-[acceptor protein]-L-lysine.; S-[NEDD8-protein]-yl-[E2 NEDD8-conjugating enzyme]-L-cysteine + [cullin]-L-lysine = [E2 NEDD8-conjugating enzyme]-L-cysteine + N(6)-[NEDD8-protein]-yl-[cullin]-L-lysine.
- NEDD8-activating enzyme E1 regulatory subunit AXL, 1 protein
- NEDD8-activating enzyme E1 regulatory subunit AXR1, 1 protein
- NEDD8-conjugating enzyme Ubc12 (EC 2.3.2.-), 1 protein
- Probable NEDD8-conjugating enzyme Ubc12-like (EC 2.3.2.-), 1 protein
- NEDD8-conjugating enzyme UBE2F-B (EC 2.3.2.34), 1 protein: [E1 NEDD8-activating enzyme]-S-[NEDD8 protein]-yl-L-cysteine + [E2 NEDD8-conjugating enzyme]-L-cysteine = [E1 NEDD8-activating enzyme]-L-cysteine + [E2 NEDD8-conjugating enzyme]-S-[NEDD8-protein]-yl-L-cysteine.
- NEDD8-conjugating enzyme ubc-12 (EC 2.3.2.34), 1 protein: [E1 NEDD8-activating enzyme]-S-[NEDD8 protein]-yl-L-cysteine + [E2 NEDD8-conjugating enzyme]-L-cysteine = [E1 NEDD8-activating enzyme]-L-cysteine + [E2 NEDD8-conjugating enzyme]-S-[NEDD8-protein]-yl-L-cysteine.
- Nedd8-activating enzyme E1 regulatory subunit, 1 protein
- Nedd8-activating enzyme E1 catalytic subunit (EC 6.2.1.64), 1 protein: ATP + [NEDD8 protein] + [E1 NEDD8-activating enzyme]-L-cysteine = AMP + diphosphate + [E1 NEDD8-activating enzyme]-S-[NEDD8 protein]-yl-L-cysteine.
- Nedd8-conjugating enzyme UbcE2M (EC 2.3.2.34), 1 protein: [E1 NEDD8-activating enzyme]-S-[NEDD8 protein]-yl-L-cysteine + [E2 NEDD8-conjugating enzyme]-L-cysteine = [E1 NEDD8-activating enzyme]-L-cysteine + [E2 NEDD8-conjugating enzyme]-S-[NEDD8-protein]-yl-L-cysteine.
- NEDD8-conjugating enzyme ubc12 (EC 2.3.2.34), 1 protein: [E1 NEDD8-activating enzyme]-S-[NEDD8 protein]-yl-L-cysteine + [E2 NEDD8-conjugating enzyme]-L-cysteine = [E1 NEDD8-activating enzyme]-L-cysteine + [E2 NEDD8-conjugating enzyme]-S-[NEDD8-protein]-yl-L-cysteine.
